PTH synthesis and continuous delivery to osteoblasts promotes bone resorption (Human)
Organism: Homo sapiens
Type: Gene Ontology causal activity model

Activities:
1. G protein-coupled receptor activity, enabled by CASR [PMID 38632411]
   input: GNAQ [PMID 38632411]; GNAI1 [PMID 38632411]
   occurs in: plasma membrane (part of parathyroid gland) [PMID 26386835]
   part of: intracellular calcium ion homeostasis [PMID 17376781]
   small-molecule activator (+): calcium(2+) (located in extracellular region)
   directly positively regulates (+) step 3 (GNAQ G protein activity) [PMID 37963465]; step 2 (GNAI1 G protein activity) [PMID 38632411]
2. G protein activity, enabled by GNAI1 [PMID 15331768]
   occurs in: plasma membrane (part of parathyroid gland) [PMID 23027904]
   part of: negative regulation of hormone secretion [PMID 38632411]
   indirectly negatively regulates (-) step 4 (PTH hormone activity) [PMID 15331768]
3. G protein activity, enabled by GNAQ [PMID 37991948]
   occurs in: plasma membrane (part of parathyroid gland) [PMID 19001095]
   part of: negative regulation of hormone secretion [PMID 38632411]
   indirectly negatively regulates (-) step 4 (PTH hormone activity) [PMID 37991948]
4. hormone activity, enabled by PTH [PMID 35932760]
   input: PTH1R [PMID 35932760]
   occurs in: extracellular region [PMID 4509319]
   part of: bone resorption [PMID 9797718]
   directly positively regulates (+) step 5 (PTH1R parathyroid hormone receptor activity) [PMID 35932760]
5. parathyroid hormone receptor activity, enabled by PTH1R [PMID 19674967]
   input: GNAS [PMID 35932760]; GNAQ [PMID 40571720]
   occurs in: plasma membrane (part of osteoblast) [PMID 19674967]
   part of: G protein-coupled receptor signaling pathway (part of bone resorption) [PMID 27160269]
   directly positively regulates (+) step 7 (GNAS G protein activity) [PMID 19674967]; step 6 (GNAQ G protein activity) [PMID 40571720]
6. G protein activity, enabled by GNAQ [PMID 11024015]
   occurs in: plasma membrane (part of osteoblast) [PMID 19001095]
   part of: phospholipase C-activating G protein-coupled receptor signaling pathway (part of bone resorption) [PMID 15331768]
   indirectly positively regulates (+) step 10 (TNFSF11 cytokine activity) [PMID 11024015]
7. G protein activity, enabled by GNAS [PMID 10200251]
   occurs in: plasma membrane (part of osteoblast) [GO_REF:0000052]
   part of: adenylate cyclase-activating G protein-coupled receptor signaling pathway (part of bone resorption) [PMID 10200251]
   directly positively regulates (+) step 8 (ADCY6 adenylate cyclase activity) [PMID 10200251]
8. adenylate cyclase activity, enabled by ADCY6 [PMID 17916776]
   occurs in: plasma membrane (part of osteoblast) [GO_REF:0000024]
   output: 3',5'-cyclic AMP (located in cytoplasm (part of osteoblast)) [PMID 17916776]
   part of: bone resorption [PMID 8225186]
9. cAMP-dependent protein kinase activity, enabled by PRKACA [PMID 11029056]
   occurs in: cytoplasm (part of osteoblast) [PMID 21085490, PMID 21812984]
   part of: bone resorption [PMID 8225186]
   small-molecule activator (+): 3',5'-cyclic AMP (located in cytoplasm (part of osteoblast))
   indirectly positively regulates (+) step 10 (TNFSF11 cytokine activity) [PMID 11029056]
10. cytokine activity, enabled by TNFSF11 [PMID 15248232]
   occurs in: extracellular region [PMID 10708588]
   part of: bone resorption [PMID 9730902]
Other statements:
- extracellular region

Gene products: ADCY6, CASR, GNAI1, GNAQ, GNAS, PRKACA, PTH, PTH1R, TNFSF11